L-histidine biosynthesis in Alkaliphilus metalliredigens (strain QYMF)

Class: Amino-acid biosynthesis

Sub-pathway: L-histidine from 5-phospho-alpha-D-ribose 1-diphosphate
Step 1 of 9: ATP phosphoribosyltransferase, gene hisG (Amet_0571), UniProt A6TKT0, EC 2.4.2.17
  1-(5-phospho-beta-D-ribosyl)-ATP + diphosphate = 5-phospho-alpha-D-ribose 1-diphosphate + ATP [RHEA:18473]
  Location: Cytoplasm
  Evidence for the pathway: by sequence model
Step 1 of 9: ATP phosphoribosyltransferase regulatory subunit, gene hisZ (Amet_0570), UniProt A6TKS9
  Location: Cytoplasm
  Function: Required for the first step of histidine biosynthesis. May allow the feedback regulation of ATP phosphoribosyltransferase activity by histidine.
  Evidence for the pathway: by sequence model
Step 4 of 9: 1-(5-phosphoribosyl)-5-[(5-phosphoribosylamino)methylideneamino] imidazole-4-carboxamide isomerase, gene hisA (Amet_0576), UniProt A6TKT5, EC 5.3.1.16
  1-(5-phospho-beta-D-ribosyl)-5-[(5-phospho-beta-D-ribosylamino)methylideneamino]imidazole-4-carboxamide = 5-[(5-phospho-1-deoxy-D-ribulos-1-ylimino)methylamino]-1-(5-phospho-beta-D-ribosyl)imidazole-4-carboxamide [RHEA:15469]
  Location: Cytoplasm
  Evidence for the pathway: by sequence model
Step 5 of 9: Imidazole glycerol phosphate synthase subunit HisF, gene hisF (Amet_0577), UniProt A6TKT6, EC 4.3.2.10
  5-[(5-phospho-1-deoxy-D-ribulos-1-ylimino)methylamino]-1-(5-phospho-beta-D-ribosyl)imidazole-4-carboxamide + L-glutamine = D-erythro-1-(imidazol-4-yl)glycerol 3-phosphate + 5-amino-1-(5-phospho-beta-D-ribosyl)imidazole-4-carboxamide + L-glutamate + H(+) [RHEA:24793]
  Location: Cytoplasm
  Evidence for the pathway: by sequence model
Step 6 of 9: Imidazoleglycerol-phosphate dehydratase, gene hisB (Amet_0574), UniProt A6TKT3, EC 4.2.1.19
  D-erythro-1-(imidazol-4-yl)glycerol 3-phosphate = 3-(imidazol-4-yl)-2-oxopropyl phosphate + H2O [RHEA:11040]
  Location: Cytoplasm
  Evidence for the pathway: by sequence model
